Myostatin signaling pathway as a basis to counteract muscle wasting
Mechanisms of Muscle Growth and Atrophy in Mammals and Drosophila. Rosanna Piccirillo, et al. Dev Dyn. ;243(2):201-215. PMC3980484, F4

Myostatin signaling pathway as a basis to counteract muscle wasting. Molecules to inhibit this pathway are currently in human clinical trials to cure the muscle wasting associated with Duchenne Muscular Dystrophy.
